A KEGG ortholog group

Diseases:
  Retinitis pigmentosa (H00527)

Functional classification:
  KEGG Orthology (KO) > Brite Hierarchies > Protein families: signaling and cellular processes > Cilium and associated proteins
  Cilium and associated proteins > Primary cilia and associated proteins > Other primary cilia associated proteins

The ortholog described above: rod outer segment membrane protein 1
KEGG ortholog K17344
Symbol: ROM1, TSPAN23

Genes in model organisms:
  Homo sapiens (human): ROM1
  Mus musculus (house mouse): Rom1
  Rattus norvegicus (rat): Rom1
  Danio rerio (zebrafish): rom1a, rom1b

References:
  Clarke G et al. Rom-1 is required for rod photoreceptor viability and the regulation of disk morphogenesis. Nat Genet 25:67-73 (2000) PMID:10802659
